Pathway figure: Xenohormetic and anti-aging activity of secoiridoid polyphenols present in extra virgin olive oil
Paper: Xenohormetic and anti-aging activity of secoiridoid polyphenols present in extra virgin olive oil. Javier A. Menendez, et al. Cell Cycle. 2013 Feb 15;12(4):555-578. PMC3594257
Candidate Homo sapiens genes, from OCR of the figure and alias matching: CALR, PRKAG1, SIRT1, PRKAA1, PRKAG2, PRKAB1, PRKAB2, PRKAG3, PRKAA2

Caption: Figure 4. Network analysis of EVOO secoiridoids-regulated genes in human breast cancer cells. Left: Gene networks were constructed using ingenuity pathway analysis (Ingenuity® Systems). Data sets containing identifiers of genes with > 2.0-fold up- or downregulatory changes were uploaded into the application. These “focus genes” were overlaid onto a global molecular network developed from information contained in the ingenuity pathway knowledge base. Networks of these “focus genes” (nodes) are algorithmically generated based on the principle that highly connected gene networks are most biologically meaningful. All edges are supported by at least one reference from the literature stored in the ingenuity pathway knowledge base (the IPA interaction database is manually curated by scientists and updated quarterly). Briefly, the user-input or “‘focus genes” gene list is compared with the “global molecular network” (GMN) database, which consists of thousands of genes and interactions. The focus genes are sorted based on highest to lowest connectivity within the GMN; networks of approximately 35 genes are then constructed beginning with the most highly connected focus gene. IPA assigns a p-value for a network of size n and an input focus gene list of size f by calculating the probability of identifying f or more focus genes in a randomly selected set of n genes from the GMN. The intensity of the node color indicates the degree of expression (green scale for downregulated nodes; red scale for upregulated nodes). The score indicates the likelihood that the genes in a network are found together by random chance. Using a 99% confidence interval, scores of ≥ 3 are significant. Nodes are displayed using various shapes that represent the functional class of the gene product (diamonds, enzymes; ovals, transcription factors; triangles, kinases; circles, others). A solid line indicates a direct interaction; a dashed line indicates an indirect interaction. A line without an arrowhead indicates binding, and a plus sign indicates that other networks contain this gene product. Figure shows up- and downregulated networks with the two highest IPA score (a composite measure that indicates statistical significance that molecules depicted in the network are interconnected). Right: Representative western blot analyses of SIRT1, total AMPK, and phosphorylated AMPK (fosfo-AMPKαThr172) in EVOO untreated- (control) and secoiridoids-treated JIMT1 breast cancer cells.
